Organism: Bos taurus
Type: enzyme
General function: Involved in calcium ion binding
Specific function: Weakly binds calcium but binds zinc very tightly-distinct binding sites with different affinities exist for both ions on each monomer. Physiological concentrations of potassium ion antagonize the binding of both divalent cations, especially affecting high-affinity calcium-binding sites. Binds to and initiates the activation of STK38 by releasing autoinhibitory intramolecular interactions within the kinase. Interaction with AGER after myocardial infarction may play a role in myocyte apoptosis by activating ERK1/2 and p53/TP53 signaling. Could assist ATAD3A cytoplasmic processing, preventing aggregation and favoring mitochondrial localization. May mediate calcium-dependent regulation on many physiological processes by interacting with other proteins, such as TPR-containing proteins, and modulating their activity (By similarity).

Associated metabolites
Potassium

Protein: Protein S100-B (gene S100B, UniProt P02638, BMDBP02623)